EC 2.4.1.1: glycogen phosphorylase (BRENDA) (part 2 of 10)
Reaction: [(1->4)-alpha-D-glucosyl]n + phosphate = [(1->4)-alpha-D-glucosyl]n-1 + alpha-D-glucose 1-phosphate

Becker, J.U.; Wingender-Drissen, R.; Schiltz, E. Purification and properties of phosphorylase from bakers yeast (1983), Arch. Biochem. Biophys., 225, 667-678.
Organisms: Saccharomyces cerevisiae, Saccharomyces pastorianus
Protein: bottom fermenting brewer's yeast [Saccharomyces cerevisiae]
Substrates and products: [(1->4)-alpha-D-glucosyl]n + phosphate <=> [(1->4)-alpha-D-glucosyl]n-1 + alpha-D-glucose 1-phosphate [Saccharomyces pastorianus, Saccharomyces cerevisiae]
Cofactors: pyridoxal 5'-phosphate (requirement) [Saccharomyces pastorianus, Saccharomyces cerevisiae]
Activators (+): phosphate (activation) [Saccharomyces cerevisiae]; phosphate (phosphate content correlates with activity) [Saccharomyces cerevisiae]; phosphate (0.1-0.74 mol covalently bound phosphate per mol subunit) [Saccharomyces cerevisiae]; Phosphorylase kinase (activation) [Saccharomyces cerevisiae]; Phosphorylase kinase (incorporates 1 mol phosphate per mol subunit) [Saccharomyces cerevisiae]
Inhibitors (-): Phosphorylase phosphatase (reactivation by phosphorylase kinase) [Saccharomyces cerevisiae]
Specific activity: 47.5 µmol/min/mg [Saccharomyces cerevisiae]
Post-translational modification: side-chain modification (activation of enzyme by phosphorylase kinase, inactivation by phosphorylase phosphatase is due to phosphorylation of a single threonine residue in the N-terminus of the large subunit) [Saccharomyces cerevisiae]; side-chain modification (phosphate-content correlates with activity) [Saccharomyces cerevisiae]; side-chain modification (0.1-0.74 mol covalently bound phosphate per mol subunit) [Saccharomyces cerevisiae]; side-chain modification (activation by phosphorylation) [Saccharomyces cerevisiae]
Subunits: dimer (2 * 100000, SDS-PAGE) [Saccharomyces cerevisiae]; dimer (presumably s- and l-subunit of very slight differences in molecular weight, less active: tetramer of l-subunit, inactive: octamer and larger oligomers) [Saccharomyces cerevisiae]; inactive enzyme tends to form larger oligomers [Saccharomyces cerevisiae]
Molecular weight: 100000 Da (2 * 100000, SDS-PAGE) [Saccharomyces cerevisiae]
Storage: 4°C, 20-25 mg/ml in 100 mM succinate buffer, 0.02% NaN3, 2-3 months, little loss of activity [Saccharomyces cerevisiae]
Purification: Streptomycin, ammonium sulfate, DEAE-Sephadex, Sephadex G-200 [Saccharomyces cerevisiae]

Rath, V.L.; Hwang, P.K.; Fletterick, R.J. Purification and crystallization of glycogen phosphorylase from Saccharomyces cerevisiae (1992), J. Mol. Biol., 225, 1027-1034.
Organisms: Saccharomyces cerevisiae, Saccharomyces cerevisiae PH5-3
Protein: harbouring plasmid Yep24::GPH1 [Saccharomyces cerevisiae, Saccharomyces cerevisiae PH5-3]
Substrates and products: glycogen + glucose 1-phosphate <=> glycogen + phosphate (favoured reaction) [Saccharomyces cerevisiae, Saccharomyces cerevisiae PH5-3]; [(1->4)-alpha-D-glucosyl]n + phosphate <=> [(1->4)-alpha-D-glucosyl]n-1 + alpha-D-glucose 1-phosphate [Saccharomyces cerevisiae, Saccharomyces cerevisiae PH5-3]
Activators (+): phosphate (activation) [Saccharomyces cerevisiae]; phosphate (yeast and mammalian enzymes are activated by covalent phosphorylation, phosphorylase kinase) [Saccharomyces cerevisiae]; phosphate (phosphorylation site: a single Thr-residue in the N-terminal region) [Saccharomyces cerevisiae]; Phosphorylase kinase (activation) [Saccharomyces cerevisiae]; Phosphorylase kinase (yeast and mammalian enzymes are activated by covalent phosphorylation of a single Thr-residue in the N-terminal region) [Saccharomyces cerevisiae]
Inhibitors (-): glucose 6-phosphate (above 5 mM) [Saccharomyces cerevisiae]
Specific activity: 4.7 µmol/min/mg (non-phosphorylated enzyme) [Saccharomyces cerevisiae]; 85-90 µmol/min/mg (phosphorylated enzyme) [Saccharomyces cerevisiae]
Post-translational modification: side-chain modification (activation by phosphorylation) [Saccharomyces cerevisiae]; side-chain modification (phosphorylation site: a single Thr-residue in the N-terminal region) [Saccharomyces cerevisiae]; side-chain modification (yeast and mammalian enzymes are activated by covalent phosphorylation, phosphorylase kinase) [Saccharomyces cerevisiae]
Crystal structure: hanging-drop vapor diffusion, crystals diffract to 2.4 A resolution [Saccharomyces cerevisiae]

Spearman, T.N.; Khandelwal, R.L.; Hamilton, I.R. Some regulatory properties of glycogen phosphorylase from Streptococcus salivarius (1973), Arch. Biochem. Biophys., 154, 306-313.
Organisms: Streptococcus salivarius
Substrates and products: (dextrin)n-1 + glucose 1-phosphate <=> (dextrin)n + phosphate; glycogen + glucose 1-phosphate <=> glycogen + phosphate (glycogen from oyster); glycogen + glucose 1-phosphate <=> glycogen + phosphate (glycogen from: oyster); [(1->4)-alpha-D-glucosyl]n + phosphate <=> [(1->4)-alpha-D-glucosyl]n-1 + alpha-D-glucose 1-phosphate (polyglucose primer required)
Metals and ions: NaF (slight); NaF (significant activation by synergism with AMP, glycogen as substrate)
Activators (+): 5'-AMP (activation); 5'-AMP (slight activation); 5'-AMP (inhibition of phosphorolysis at 2 mM and above); 5'-AMP (significant activation by synergism with NaF, glycogen as substrate, inhibition above 2 mM); ADP (activation, in the absence of AMP); ADP-glucose (170% activation of glycogen synthesis in the absence of AMP and NaF, 68% inhibition in the presence of AMP and NaF); ATP (activation); ATP (no activation of synthesis); cAMP (activation); cAMP (in the absence of AMP, inhibition at 5 mM)
Inhibitors (-): ADPglucose; AMP (above 2 mM); cAMP (5 mM, weak inhibition); D-glucose (weak)
KM: 0.125 mM for AMP (glycogen synthesis, in the presence of NaF); 0.25 mM for AMP (glycogen synthesis); 0.49 mM for KF (glycogen synthesis)

Tanabe, S.; Kobayashi, M.; Matsuda, K. Yeast glycogen phosphorylase: characterization of the dimeric form and its activation (1987), Agric. Biol. Chem., 51, 2465-2471.
Organisms: Saccharomyces cerevisiae
Substrates and products: glycogen + glucose 1-phosphate <=> glycogen + phosphate; [(1->4)-alpha-D-glucosyl]n + phosphate <=> [(1->4)-alpha-D-glucosyl]n-1 + alpha-D-glucose 1-phosphate
Activators (+): phosphate (activation); phosphate (phosphorylation site: a single Thr-residue in the N-terminal region); Phosphorylase kinase (activation)
Inhibitors (-): AMP (10 mM, 55% inhibition, competitive to glucose 1-phosphate); Caffeine (weak); Cu2+ (4 mM, more than 50% inhibition); cyclodextrin (alpha- or beta-, not gamma-cyclodextrin; i.e. structure analogue of alpha-1,4-linked starch molecule); glucose 6-phosphate (5 mM, 54% inhibition); Hg2+ (4 mM, more than 50% inhibition); not inhibited by IMP; NaF (200 mM, complete inhibition); UDPglucose (5 mM, 42% inhibition); Zn2+ (4 mM, more than 50% inhibition)
Ki: 9.3 mM for AMP
Specific activity: 42.3 µmol/min/mg
Post-translational modification: side-chain modification (activation by phosphorylation); side-chain modification (phosphorylation site: a single Thr-residue in the N-terminal region)
Subunits: dimer (2 * 100000, SDS-PAGE)
Molecular weight: 100000 Da (2 * 100000, SDS-PAGE)
pH optimum: 5.8
Temperature optimum: 30 °C
pH stability: 5-8 (stable)
Thermal stability: 25 °C (stable below); 40-50 °C (inactivation)
Purification: Streptomycin, 33% ethanol, DEAE-Sephadex, glycogen-Sepharose

Tanabe, S.; Kobayashi, M.; Matsuda, K. Yeast glycogen phosphorylase: kinetic properties compared with muscle and potato enzymes (1988), Agric. Biol. Chem., 52, 757-764.
Organisms: Oryctolagus cuniculus, Saccharomyces cerevisiae, Solanum tuberosum
Substrates and products: (maltodextrin)n-1 + glucose 1-phosphate -> (maltodextrin)n + phosphate [Solanum tuberosum]; (maltodextrin)n-1 + glucose 1-phosphate <=> (maltodextrin)n + phosphate (minimum chain length requirement for efficient activity: 5 glucose units per maltodextrin molecule) [Saccharomyces cerevisiae, Oryctolagus cuniculus]; (maltodextrin)n-1 + glucose 1-phosphate <=> (maltodextrin)n + phosphate (minimum chain length requirement for efficient activity: 4 glucose units per maltodextrin molecule) [Saccharomyces cerevisiae, Oryctolagus cuniculus]; alpha-D-glucan + alpha-D-glucose 1-phosphate <=> glycogen + phosphate [Saccharomyces cerevisiae, Oryctolagus cuniculus, Solanum tuberosum]; glycogen + glucose 1-phosphate <=> glycogen + phosphate [Solanum tuberosum]; glycogen + glucose 1-phosphate <=> glycogen + phosphate (glycogen from oyster) [Saccharomyces cerevisiae, Oryctolagus cuniculus]; glycogen + glucose 1-phosphate <=> glycogen + phosphate (yeast or rabbit enzyme) [Saccharomyces cerevisiae, Oryctolagus cuniculus]; maltoheptaose + glucose 1-phosphate <=> maltooctaose + phosphate (best substrate) [Saccharomyces cerevisiae, Oryctolagus cuniculus]; maltohexaose + glucose 1-phosphate <=> maltoheptaose + phosphate [Saccharomyces cerevisiae, Oryctolagus cuniculus]; maltopentaose + glucose 1-phosphate <=> maltohexaose + phosphate [Saccharomyces cerevisiae, Oryctolagus cuniculus]; maltopentaose + glucose 1-phosphate -> maltohexaose + phosphate [Solanum tuberosum]; maltotetraose + glucose 1-phosphate => maltopentaose + phosphate [Saccharomyces cerevisiae, Oryctolagus cuniculus]; maltotetraose + glucose 1-phosphate -> maltopentaose + phosphate [Solanum tuberosum]; starch + glucose 1-phosphate <=> starch + phosphate (soluble starch) [Saccharomyces cerevisiae, Oryctolagus cuniculus, Solanum tuberosum]; starch + glucose 1-phosphate <=> starch + phosphate (potato enzyme) [Solanum tuberosum]; [(1->4)-alpha-D-glucosyl]n + phosphate <=> [(1->4)-alpha-D-glucosyl]n-1 + alpha-D-glucose 1-phosphate [Saccharomyces cerevisiae, Oryctolagus cuniculus, Solanum tuberosum]
Activators (+): 5'-AMP (activation) [Saccharomyces cerevisiae, Oryctolagus cuniculus, Solanum tuberosum]; 5'-AMP (muscle enzyme activator site) [Oryctolagus cuniculus]
Inhibitors (-): alpha-methylglucoside [Oryctolagus cuniculus]; AMP (yeast or potato enzyme) [Saccharomyces cerevisiae, Solanum tuberosum]; ATP (rabbit muscle enzyme) [Oryctolagus cuniculus]; Caffeine (strong inhibition of muscle enzyme) [Oryctolagus cuniculus]; Caffeine [Saccharomyces cerevisiae, Solanum tuberosum]; fructose 1,6-diphosphate [Oryctolagus cuniculus, Saccharomyces cerevisiae]; fructose 6-phosphate (weak) [Oryctolagus cuniculus]; fructose 6-phosphate [Saccharomyces cerevisiae]; mannose (weak inhibition) [Oryctolagus cuniculus, Saccharomyces cerevisiae]; not inhibited by glucose [Saccharomyces cerevisiae]; not inhibited by glucose-6-phosphate [Solanum tuberosum]; UDP [Oryctolagus cuniculus, Saccharomyces cerevisiae]; UDPglucose (strong inhibition; weak inhibition) [Oryctolagus cuniculus]; UDPglucose (weak inhibition) [Saccharomyces cerevisiae, Solanum tuberosum]
Ki: 0.4 mM for UDPglucose [Saccharomyces cerevisiae]; 3.3 mM for fructose 1,6-diphosphate [Saccharomyces cerevisiae]; 4.2 mM for UDP [Saccharomyces cerevisiae]; 5.2 mM for fructose 6-phosphate [Saccharomyces cerevisiae]
KM: kinetic data [Saccharomyces cerevisiae, Oryctolagus cuniculus, Solanum tuberosum]; 0.1 mM for alpha-D-Glucan [Saccharomyces cerevisiae]; 0.1 mM for glycogen (phosphorolysis) [Saccharomyces cerevisiae]; 0.11 mM for maltopentaose [Solanum tuberosum]; 0.15 mM for alpha-D-Glucan [Oryctolagus cuniculus]; 0.15 mM for glycogen (phosphorolysis) [Oryctolagus cuniculus]; 0.26 mM for alpha-D-Glucan [Solanum tuberosum]; 0.62 mM for glycogen (synthesis) [Oryctolagus cuniculus]; 0.67 mM for glycogen (synthesis) [Saccharomyces cerevisiae]; 1.3 mM for glucose 1-phosphate [Saccharomyces cerevisiae]; 2.9 mM for glucose 1-phosphate [Solanum tuberosum]; 5.9 mM for maltoheptaose (phosphorolysis) [Saccharomyces cerevisiae]; 7.1 mM for maltohexaose (phosphorolysis) [Saccharomyces cerevisiae]; 7.1 mM for maltoheptaose (phosphorolysis) [Oryctolagus cuniculus]; 8.3 mM for glucose 1-phosphate [Oryctolagus cuniculus]; 8.3 mM for maltohexaose (phosphorolysis) [Oryctolagus cuniculus]; 8.8 mM for maltopentaose [Saccharomyces cerevisiae]; 8.8 mM for maltopentaose (phosphorolysis) [Saccharomyces cerevisiae]; 9.1 mM for maltopentaose [Oryctolagus cuniculus]; 9.1 mM for maltopentaose (phosphorolysis) [Oryctolagus cuniculus]; 27 mM for maltohexaose (synthesis) [Oryctolagus cuniculus]; 31 mM for maltoheptaose (synthesis) [Oryctolagus cuniculus]; 32 mM for maltohexaose (synthesis) [Saccharomyces cerevisiae]; 33 mM for maltoheptaose (synthesis) [Saccharomyces cerevisiae]; 38 mM for maltopentaose (synthesis) [Oryctolagus cuniculus]; 42 mM for maltopentaose (synthesis) [Saccharomyces cerevisiae]; 44 mM for maltotetraose (synthesis) [Saccharomyces cerevisiae]; 53 mM for maltotetraose (synthesis) [Oryctolagus cuniculus]
Source tissue: muscle [Oryctolagus cuniculus]
Stability: glycogen, AMP or caffeine prevent proteolytic action of trypsin [Saccharomyces cerevisiae]

Nakamura, Y.; Imamura, M. Characteristics of alpha-glucan phosphorylase from chlorella vulgaris (1983), Phytochemistry, 22, 835-840.
Organisms: Chlorella vulgaris
Substrates and products: amylopectin + glucose 1-phosphate <=> amylopectin + phosphate (potato amylopectin); starch + glucose 1-phosphate <=> starch + phosphate (soluble starch); [(1->4)-alpha-D-glucosyl]n + phosphate <=> [(1->4)-alpha-D-glucosyl]n-1 + alpha-D-glucose 1-phosphate
Inhibitors (-): ADP (1.6 mM, 50% inhibition of starch phosphorolysis, 0.23 mM, 50% inhibition of starch synthesis, allosteric inhibition, kinetics); ADPglucose; ATP (2.9 mM, 50% inhibition of starch phosphorolysis, 1.4 mM, 50% inhibition of starch synthesis); GDP; not inhibited by GMP; not inhibited by TMP; not inhibited by UMP, CMP, CTP; UDPglucose (kinetics); UTP
Ki: 0.033 mM for ADPglucose (synthesis); 0.11 mM for ADPglucose (phosphorolysis); 0.15 mM for UDPglucose (synthesis); 0.51 mM for UDPglucose (phosphorolysis)
KM: 0.12 mM for glucose 1-phosphate (glucan synthesis); 2.4 mM for phosphate (glucan phosphorolysis)
Stability: freeze-thawing inactivates
Storage: 0°C, at least 3 months
Purification: partial

Nakamura, Y.; Imamura, M. Characterization of Chlorella phosphorylase: the glucan specificity and effect of temperature (1983), Phytochemistry, 22, 2395-2399.
Organisms: Chlorella vulgaris
Substrates and products: (maltodextrin)n-1 + glucose 1-phosphate <=> (maltodextrin)n + phosphate (phosphorolysis activity ceases when maltodextrins are degraded to maltotetraose); amylopectin + glucose 1-phosphate <=> amylopectin + phosphate (best substrate); glycogen + glucose 1-phosphate <=> glycogen + phosphate (rabbit liver glycogen); glycogen + glucose 1-phosphate <=> glycogen + phosphate (glycogen from oyster); glycogen + glucose 1-phosphate <=> glycogen + phosphate (glycogen from: rabbit liver); maltodecaheptaose + phosphate <=> maltodecahexaose + alpha-D-glucose 1-phosphate; maltoheptadecaose + glucose 1-phosphate <=> maltooctadecaose + phosphate; maltoheptaose + glucose 1-phosphate <=> maltooctaose + phosphate; maltohexaose + glucose 1-phosphate <=> maltoheptaose + phosphate; maltooctaose + glucose 1-phosphate <=> maltononaose + phosphate; maltopentaose + glucose 1-phosphate <=> maltohexaose + phosphate; maltotetraose + glucose 1-phosphate => maltopentaose + phosphate (best substrate); [(1->4)-alpha-D-glucosyl]n + phosphate <=> [(1->4)-alpha-D-glucosyl]n-1 + alpha-D-glucose 1-phosphate (ineffective primer: glucose); [(1->4)-alpha-D-glucosyl]n + phosphate <=> [(1->4)-alpha-D-glucosyl]n-1 + alpha-D-glucose 1-phosphate (polyglucose primer required)
Inhibitors (-): ADPglucose (kinetics); not inhibited by maltose, maltotriose, maltotetraose
KM: kinetic data; amylopectin, 0.69 mg/ml and 0.68 mg/ml for phosphorolysis and synthesis, respectively; 0.21 mM for maltodecaheptaose (phosphorolysis); 0.5 mM for maltodecaheptaose (synthesis); 0.68 mM for maltohexaose (phosphorolysis); 0.72 mM for maltooctaose (phosphorolysis); 0.93 mM for maltopentaose (phosphorolysis); 1.22 mM for maltoheptaose (phosphorolysis); 2 mM for maltooctaose (synthesis); 2-8.3 mM for maltooctaose (maltoheptaose, maltohexaose, maltopentaose, maltotetraose, synthesis); 2.2 mM for maltoheptaose (synthesis); 2.5 mM for maltohexaose (synthesis); 3 mM for maltopentaose (synthesis); 8.3 mM for maltotetraose (synthesis)
pH optimum: 5.1-6.8 (synthesis, 2-(N-morpholino)ethanesulfonic acid buffer); 7-7.5 (phosphorolysis)
pH range: 5.6-7.5 (approx. half-maximal activity at pH 5.6 and pH 7.5, imidazole buffer, phosphorolysis); 7-8.1 (maximal activity at pH 7, approx. 60% of maximal activity at pH 8.1, glycylglycine buffer, phosphorolysis)
Temperature optimum: ratio of phosphorolysis to synthesis increases significantly at higher temperatures
Purification: partial

Kobayashi, M.; Takagi, S.; Matsuda, K.; Ichishima, E. Inhibiton of alpha-amylase and phosphorylase by cyclodextrin-dialdehyde (1988), Agric. Biol. Chem., 52, 2703-2708.
Organisms: Oryctolagus cuniculus, Saccharomyces cerevisiae, Solanum tuberosum
Substrates and products: [(1->4)-alpha-D-glucosyl]n + phosphate <=> [(1->4)-alpha-D-glucosyl]n-1 + alpha-D-glucose 1-phosphate [Saccharomyces cerevisiae, Oryctolagus cuniculus, Solanum tuberosum]
Inhibitors (-): alpha-cyclodextrin dialdehyde I (5 mM, 50% inhibition after 131 min) [Oryctolagus cuniculus]; alpha-cyclodextrin dialdehyde I (0.4 mM, 50% inhibition after 15 min, 1.6 mM, 50% inhibition after 4.7 min) [Saccharomyces cerevisiae]; alpha-cyclodextrin dialdehyde II (5 mM, 50% inhibition after 30 min) [Oryctolagus cuniculus]; cyclodextrin (i.e. structure analogue of alpha-1,4-linked starch molecule; weak inhibition) [Oryctolagus cuniculus, Saccharomyces cerevisiae]; cyclodextrin (i.e. structure analogue of alpha-1,4-linked starch molecule; strong inhibition) [Solanum tuberosum]; Cyclodextrin-dialdehyde [Oryctolagus cuniculus, Saccharomyces cerevisiae, Solanum tuberosum]
Ki: 1.9 mM for beta-cyclodextrin dialdehyde [Solanum tuberosum]; 3.5 mM for alpha-cyclodextrin dialdehyde [Solanum tuberosum]; 11.2 mM for gamma-cyclodextrin dialdehyde [Solanum tuberosum]

Singh, S.; Sanwal, G.G. Multiple forms of alpha-glucan phosphorylase in banana fruits: properties and kinetics (1976), Phytochemistry, 15, 1447-1451.
Organisms: Musa x paradisiaca
Protein: banana, cooking variety
Substrates and products: (dextrin)n-1 + glucose 1-phosphate <=> (dextrin)n + phosphate (not phosphorylase B); (dextrin)n-1 + glucose 1-phosphate <=> (dextrin)n + phosphate (achrodextrin); glycogen + glucose 1-phosphate <=> glycogen + phosphate (not phosphorylase B); glycogen + glucose 1-phosphate <=> glycogen + phosphate (glycogen from oyster); maltose + alpha-D-glucose 1-phosphate -> maltotriose + phosphate (not phosphorylase B); starch + glucose 1-phosphate <=> starch + phosphate (soluble starch); [(1->4)-alpha-D-glucosyl]n + phosphate <=> [(1->4)-alpha-D-glucosyl]n-1 + alpha-D-glucose 1-phosphate (polyglucose primer required)
Metals and ions: not activated by Cu2+
Activators (+): 5'-AMP (activation); ATP (activation); ATP (no activation of phosphorylase A or C); EDTA (5 mM, 46% activation of phosphorylase C, not A or B); not activated by serine, leucine, isoleucine, methionine, ornithine, L-arginine
Inhibitors (-): aromatic amino acid (inhibition of phosphorylase B, not A or C); ATP (1 mM, 20% inhibition of phosphorylase B, 5 mM, 90% inhibition; phosphorylase A or C are not inhibited); DL-phenylalanine (1 mM, 33% inhibition of phosphorylase B); DL-tryptophan (1 mM, 41% inhibition of phosphorylase B); Hg2+ (0.05 mM, 21% inhibition of phosphorylase A, 73% inhibition of phosphorylase); L-tyrosine (1 mM, 48% inhibition of phosphorylase B); monohydroxyphenols (10 mM, 50, 40 and 65% inhibition of phosphorylases A, B and C); not inhibited by 2-mercaptoethanol; not inhibited by non-aromatic amino acids; not inhibited by p-coumaric acid, caffeic acid or cinnamic acid; resorcinol (1 mM, 50% inhibition of phosphorylase A and B, 23% inhibition of phosphorylase C); Tannic acid (0.005 mg, complete inhibition of phosphorylase B, 63% and 50% inhibition of phosphorylase A and C respectively); UDPglucose (1 mM, 43, 27 and 18% inhibition of phosphorylases A, B and C respectively)
KM: kinetic parameters of 3 starch phosphorylases; 1.21 mg/ml, starch, phosphorylase C; 1.1 mg/ml, glycogen, phosphorylase A; 0.24 mg/ml starch, phosphorylase A; 1.4 mM for glucose 1-phosphate (starch synthesis, phosphorylase A); 2.2 mM for glucose 1-phosphate (maltose synthesis, phosphorylase A); 2.7 mM for glucose 1-phosphate (starch synthesis, phosphorylase C); 3.3 mM for glucose 1-phosphate (starch synthesis, phosphorylase B); 4 mM for glucose 1-phosphate (maltose synthesis, phosphorylase C); 5 mM for glucose 1-phosphate (glycogen synthesis, phosphorylase A)
Source tissue: fruit
Temperature optimum: 35 °C (phosphorylase B); 45 °C (phosphorylase A); 50 °C (phosphorylase C)
Thermal stability: 35 °C (phosphorylase B, inactivation above); 45 °C (phosphorylase A or C, 30 min stable)
Stability: dialysis for 24 h against water, stable to, phosphorylase A or C
Storage: -18°C, phosphorylase A or C, at least 1 month; -20°C, phosphorylase B, at least 1 month; 0-4°C, at least 1 month
Purification: phosphorylases A, B and C

Kumar, A.; Sanwal, G.G. Purification and physicochemical properties of starch phosphorylase from young banana leaves (1982), Biochemistry, 21, 4152-4159.
Organisms: Musa x paradisiaca
Substrates and products: (dextrin)n-1 + glucose 1-phosphate <=> (dextrin)n + phosphate (less effective than starch, amylose or glycogen); amylopectin + glucose 1-phosphate <=> amylopectin + phosphate (less effective than starch, amylose or glycogen); amylose + glucose 1-phosphate -> amylose + phosphate (best substrate); glycogen + glucose 1-phosphate <=> glycogen + phosphate (best substrate); maltose + alpha-D-glucose 1-phosphate -> maltotriose + phosphate (less effective than starch, amylose or glycogen); maltotriose + glucose 1-phosphate <=> maltotetraose + phosphate (less effective than starch, amylose or glycogen); starch + glucose 1-phosphate <=> starch + phosphate (best substrate); starch + glucose 1-phosphate <=> starch + phosphate (soluble starch); [(1->4)-alpha-D-glucosyl]n + phosphate <=> [(1->4)-alpha-D-glucosyl]n-1 + alpha-D-glucose 1-phosphate (no activity with sucrose); [(1->4)-alpha-D-glucosyl]n + phosphate <=> [(1->4)-alpha-D-glucosyl]n-1 + alpha-D-glucose 1-phosphate (no activity with glucose 6-phosphate, fructose 6-phosphate, and fructose 1,6-diphosphate); [(1->4)-alpha-D-glucosyl]n + phosphate <=> [(1->4)-alpha-D-glucosyl]n-1 + alpha-D-glucose 1-phosphate (no activity with ribose 5-phosphate); [(1->4)-alpha-D-glucosyl]n + phosphate <=> [(1->4)-alpha-D-glucosyl]n-1 + alpha-D-glucose 1-phosphate (strict specificity for glucose 1-phosphate); [(1->4)-alpha-D-glucosyl]n + phosphate <=> [(1->4)-alpha-D-glucosyl]n-1 + alpha-D-glucose 1-phosphate (no activity with Schardinger dextrin and cellulose); [(1->4)-alpha-D-glucosyl]n + phosphate <=> [(1->4)-alpha-D-glucosyl]n-1 + alpha-D-glucose 1-phosphate (polyglucose primer required)
Cofactors: absence of pyridoxal 5'-phosphate
Activators (+): fumarate (activation); Maleic acid (activation); not activated by indoleacetic acid and gibberellic acid
Inhibitors (-): adenine; Ag+ (2 mM, 78% inhibition); Antiserum of purified phosphorylase; aromatic amino acid; ATP (1 mM, 50% inhibition, at non-saturating levels of glucose 1-phosphate; additive inhibition together with tyrosine); Cu2+ (2 mM, 73% inhibition); Fe2+ (2 mM, 73% inhibition); guanine; Hg2+ (2 mM, complete inhibition); L-tyrosine (additive inhibition together with ATP); monohydroxyphenols (10 mM, no inhibition at 1 mM); not inhibited by 3-phosphoglycerate; not inhibited by adenosine, cytosine; not inhibited by F-, ClO4-; not inhibited by fructose 6-phosphate; not inhibited by GMP; not inhibited by non-aromatic amino acids; not inhibited by succinate, 2-oxoglutarate, malate; p-chloromercuribenzoate (0.5 mM, 60% inhibition, reversible by 10 mM 2-mercaptoethanol); UDPglucose (10 mM, 44% inhibition at non-saturating levels of glucose 1-phosphate); Zn2+ (2 mM, complete inhibition)
KM: 0.13 mg/ml, starch phosphorolysis; 0.19 mg/ml, starch synthesis; 0.66 mM for glucose 1-phosphate (starch synthesis); 10.87 mM for phosphate (starch phosphorolysis)
Specific activity: 1.5 µmol/min/mg
Source tissue: leaf
Subunits: octamer (8 * 55000, SDS-PAGE)
Molecular weight: 55000 Da (8 * 55000, SDS-PAGE)
pH optimum: 6 (synthesis); 7.5
Temperature optimum: 40 °C
Thermal stability: heating enhances sensitivity to tyrosine inhibition; 55 °C (about 40% loss of activity within 5 min)
Purification: ammonium sulfate, DEAE-cellulose, Sephadex G100, Sephadex g-200, starch-Sepharose affinity chromatography

Umezurike, G.M.; Ekhorutomwen, S.A. Some properties of starch phosphorylase from cotyledons of germinating seeds of Voandzeia subterranea (1979), Biochim. Biophys. Acta, 567, 331-338.
Organisms: Voandzeia subterranea
Protein: Bamberra groundnut, var. Thouars.
Substrates and products: soluble starch + alpha-D-glucose 1-phosphate -> ?; [(1->4)-alpha-D-glucosyl]n + phosphate <=> [(1->4)-alpha-D-glucosyl]n-1 + alpha-D-glucose 1-phosphate
Metals and ions: Mg2+ (1 mM, 59% activation); Mn2+ (activation)
Activators (+): 5'-AMP (activation); 5'-AMP (4 mM, 38 and 51% activation in the presence of 2 and 8 mM glucose 1-phosphate); cAMP (activation); EDTA (1 mM, 114% activation); pyruvate (stimulation)
Inhibitors (-): Zn2+ (1 mM, 27% inhibition)
KM: kinetic data; 1.11 mM for AMP (in the presence of 10 mM glucose 1-phosphate); 2.7 mM for AMP (in the presence of 2 mM glucose 1-phosphate); 2.78 mM for alpha-D-glucose 1-phosphate (in the presence of 5 mM AMP); 7.14 mM for alpha-D-glucose 1-phosphate (in the presence of 0.5 mM AMP)
Subunits: dimer (isozyme I)
pH optimum: 5.5-5.6 (isozyme I); 6.1-6.3 (isozyme II)
Purification: isozymes I and II

Iwata, T.; Funagama, T.; Hara, A. Purification and some properties of two phosphorylases from Typha latifolia pollen (1988), Agric. Biol. Chem., 52, 407-412.
Organisms: Typha latifolia
Substrates and products: amylose + glucose 1-phosphate <=> amylose + phosphate; maltoheptaose + glucose 1-phosphate <=> maltooctaose + phosphate (isozyme I); maltopentaose + glucose 1-phosphate <=> maltohexaose + phosphate (isozyme I); maltotriose + alpha-D-glucose 1-phosphate <=> maltotetraose + phosphate; starch + glucose 1-phosphate <=> starch + phosphate (soluble starch); starch + glucose 1-phosphate <=> starch + phosphate (glucosylation of native starch granules occurs at 82%, isozyme P-1, or 11.5%, isozyme P-2, the rate of soluble starch, phosphorolysis at the same rate as soluble starch); [(1->4)-alpha-D-glucosyl]n + phosphate <=> [(1->4)-alpha-D-glucosyl]n-1 + alpha-D-glucose 1-phosphate
KM: kinetic data; 0.12 mM for maltoheptaose (synthesis, isoenzyme P-2); 0.18 mM for maltoheptaose (synthesis, isoenzyme P-2); 0.26 mM for maltoheptaose (synthesis, isoenzyme P-1); 0.49 mM for maltopentaose (synthesis, isoenzyme P-2); 0.59 mM for maltoheptaose (synthesis, isoenzyme P-1); 0.88 mM for maltotriose (synthesis, isoenzyme P-2); 1.1 mM for maltoheptaose (synthesis, isoenzyme P-1); 1.7 mM for maltopentaose (synthesis, isoenzyme P-1)
Specific activity: 11 µmol/min/mg (isozyme P-2); 42.3 µmol/min/mg (isozyme P-1)
Source tissue: pollen grain (mature)
Subunits: x * 112000, SDS-PAGE
Molecular weight: 112000 Da (x * 112000, SDS-PAGE)
pH optimum: 5.5-5.8 (isoenzymes P-1 and P-2, phosphorolysis); 7.3-8 (synthesis)
Purification: isozymes P-1 and P-2, ammonium sulfate, DE-52, amylose-Sepharose, BioGel

Preiss, J.; Okita, T.W.; Greenberg, E. Characterization of the spinach leaf phosphorylases (1980), Plant Physiol., 66, 864-869.
Organisms: Spinacia oleracea
Substrates and products: amylopectin + glucose 1-phosphate <=> amylopectin + phosphate (effective primer); amylose + glucose 1-phosphate <=> amylose + phosphate (effective primer); amylose + glucose 1-phosphate <=> amylose + phosphate (potato amylose); debranched amylopectin + glucose 1-phosphate <=> debranched amylopectin + phosphate (most effective primer glucan for chloroplastic enzyme); glycogen + glucose 1-phosphate <=> glycogen + phosphate (glycogen from: rabbit liver); maltopentaose + glucose 1-phosphate <=> maltohexaose + phosphate (cytoplasmic enzyme, glucosylation at the same rate of glucosylation of debranched amylopectin, chloroplastic enzyme, glucosylation at 50% the rate of glucosylation of debranched amylopectin); maltotetraose + glucose 1-phosphate <=> maltopentaose + phosphate (cytoplasmic enzyme: poor substrate); [(1->4)-alpha-D-glucosyl]n + phosphate <=> [(1->4)-alpha-D-glucosyl]n-1 + alpha-D-glucose 1-phosphate (polyglucose primer required)
KM: 0.9 mM for phosphate (cytoplasmic phosphorylase, pH 7.0); 1.2 mM for phosphate (chloroplast phosphorylase, pH 7.0); 1.5 mM for phosphate (cytoplasmic phosphorylase, pH 8.0); 1.8 mM for phosphate (chloroplastphosphorylase, pH 8.0)
Specific activity: 0.16 µmol/min/mg (chloroplastic enzyme, phosphorolysis); 43.5 µmol/min/mg (cytoplasmic enzyme, synthesis)
Localisation: chloroplast; cytoplasm
Source tissue: leaf
Subunits: dimer (2 * 92000, cytoplasmic isozyme, SDS-PAGE)
Molecular weight: 92000 Da (2 * 92000, cytoplasmic isozyme, SDS-PAGE)
pH optimum: 6-7.5 (cytoplasmic enzyme, buffer dependent optima in this range); 7.5 (broad optimum, chloroplast enzyme, phosphorolysis)
Purification: cytoplasmic phosphorylase: ammonium sulfate, DEAE-cellulose, glycogen-Sepharose, chloroplast phosphorylase: DEAE-cellulose, Biogel A, partial purification

Steup, M.; Schächtele, C.; Latzko, E. Purification of a non-chloroplastic alpha-glucan phosphorylase from spinach leaves (1980), Planta, 148, 168-173.
Organisms: Spinacia oleracea
Protein: spinach, var. Früremona or Kasperik
Substrates and products: [(1->4)-alpha-D-glucosyl]n + phosphate <=> [(1->4)-alpha-D-glucosyl]n-1 + alpha-D-glucose 1-phosphate
Cofactors: pyridoxal 5'-phosphate (requirement); pyridoxal 5'-phosphate (1 mol/mol subunit)
Specific activity: 15.9 µmol/min/mg
Localisation: cytoplasm
Source tissue: leaf
Subunits: dimer (2 * 89000, SDS-PAGE)
Molecular weight: 89000 Da (2 * 89000, SDS-PAGE); 151000 Da (gel filtration); 159000 Da (porosity density gradient electrophoresis)
Stability: freezing inactivates completely
Storage: 4°C, 2 weeks, 10% loss of activity
Purification: non-chloroplastic phosphorylase I, ammonium sulfate, dextrin-Sepharose

Lee, E.Y.C.; Braun, J.J. Sweet corn phosphorylase: purification and properties (1973), Arch. Biochem. Biophys., 156, 276-286.
Organisms: Zea mays
Protein: sweet corn, var. Golden Bantam, Iowa Belle 104
Substrates and products: (maltodextrin)n-1 + glucose 1-phosphate <=> (maltodextrin)n + phosphate; amylopectin + glucose 1-phosphate -> amylopectin + phosphate (best substrate); glycogen + glucose 1-phosphate -> glycogen + phosphate (poor substrate); maltoheptaose + glucose 1-phosphate <=> maltooctaose + phosphate; maltohexaose + glucose 1-phosphate <=> maltoheptaose + phosphate; maltooctaose + glucose 1-phosphate <=> maltononaose + phosphate; maltopentaose + glucose 1-phosphate <=> maltohexaose + phosphate; maltotetraose + glucose 1-phosphate => maltopentaose + phosphate; maltotriose + glucose 1-phosphate => maltotetraose + phosphate; [(1->4)-alpha-D-glucosyl]n + phosphate <=> [(1->4)-alpha-D-glucosyl]n-1 + alpha-D-glucose 1-phosphate (polyglucose primer required)
Cofactors: pyridoxal 5'-phosphate (requirement); pyridoxal 5'-phosphate (1 mol/mol subunit)
Inhibitors (-): 2,3-diphosphoglycerate (5 mM, 30% inhibition); ADPglucose (5 mM, 30% inhibition); not inhibited by fructose 6-phosphate; not inhibited by GMP; not inhibited by GTP; not inhibited by UMP, CMP, CTP
KM: kinetic data
Specific activity: 35-49 µmol/min/mg; 49 µmol/min/mg
Molecular weight: 150000 Da (sucrose density gradient ultracentrifugation)
pH optimum: 5.8 (shoulder at pH 6.5)
Stability: glycerol, 10%, stabilizes during purification; sucrose, 10%, stabilizes during purification
Purification: ammonium sulfate, DEAE-cellulose, hydroxylapatite

Mateyka, C.; Schnarrenberger, C. Purification and properties of mesophyll and bundle sheath cell alpha-glucan phosphorylases from Zea mays L. (1988), Plant Physiol., 86, 417-422.
Organisms: Spinacia oleracea, Zea mays
Protein: Inrafrüh [Zea mays]
Substrates and products: amylopectin + glucose 1-phosphate <=> amylopectin + phosphate [Spinacia oleracea, Zea mays]; glycogen + glucose 1-phosphate <=> glycogen + phosphate [Spinacia oleracea, Zea mays]; maltopentaose + glucose 1-phosphate <=> maltohexaose + phosphate [Spinacia oleracea, Zea mays]; starch + glucose 1-phosphate <=> starch + phosphate (soluble starch) [Zea mays]; [(1->4)-alpha-D-glucosyl]n + phosphate <=> [(1->4)-alpha-D-glucosyl]n-1 + alpha-D-glucose 1-phosphate [Spinacia oleracea, Zea mays]
KM: kinetic data [Zea mays]; 1.5 mM for phosphate (phosphorylase II) [Zea mays]; 1.9 mM for phosphate (phosphorylase I) [Zea mays]
Specific activity: 5 µmol/min/mg (phosphorylase II) [Zea mays]; 21 µmol/min/mg (phosphorylase I) [Zea mays]; 659 µmol/min/mg (phosphorylase I) [Zea mays]
Localisation: chloroplast [Spinacia oleracea]; chloroplast (bundle sheath cell isozyme II) [Zea mays]
Source tissue: leaf [Spinacia oleracea]; leaf (mesophyll and bundle sheath, not epidermal cells) [Zea mays]; mesophyll (cell isozyme I) [Zea mays]
Subunits: dimer [Spinacia oleracea]; dimer (2 * 87000, phosphorylase I, SDS-PAGE) [Zea mays]; tetramer (4 * 53000, phosphorylase II, SDS-PAGE) [Zea mays]
Molecular weight: 53000 Da (4 * 53000, phosphorylase II, SDS-PAGE) [Zea mays]; 87000 Da (2 * 87000, phosphorylase I, SDS-PAGE) [Zea mays]; 174000 Da (phosphorylase I, ultracentrifugation) [Zea mays]
pH range: 5.5-9 [Zea mays]; 5.7-8 (approx. half-maximal activity at pH 5.7 and 8) [Zea mays]
Purification: 2 isozymes: I and II [Zea mays]